MNXR183752: vitamin D 1,25-hydroxylase

Reaction: calcitriol + 2 Oxidized-ferredoxins + H2O = calcidiol + 2 H(+) + 2 Reduced-ferredoxins + O2
Mass and charge balanced.
EC numbers: 1.14.15.22 (vitamin D 1,25-hydroxylase)

The same reaction in each source database:
- ModelSEED rxn40937: O2 + 2 H+ + Calcidiol + 2 Reduced-ferredoxins = H2O + Calcitriol + 2 Oxidized-ferredoxins
